Ddx10: innate immunity interactions
Curated in InnateDB. Organism: Mus musculus.

Eed physically associates with Ddx10 (physical association). coimmunoprecipitation, stem cell, embryo, PMID 24457600